4-Aminobenzenesulfonate + Oxygen + 2 H+ <=> 4-Sulfocatechol + Ammonia
KEGG reaction R05279

Equation:
4-Aminobenzenesulfonate + Oxygen + 2 H+ <=> 4-Sulfocatechol + Ammonia

Compounds:
Oxygen (C00007, O2)
Ammonia (C00014, NH3)
H+ (C00080, H)
4-Aminobenzenesulfonate (C06335, C6H7NO3S)
4-Sulfocatechol (C06674, C6H6O5S)

Substrate-product pairs:
4-Aminobenzenesulfonate / 4-Sulfocatechol (RC01316)

Pathways:
Aminobenzoate degradation (map00627)
Microbial metabolism in diverse environments (map01120)

Enzymes:
(EC 1.14.12.-)
